One subsystem of iCHOv1, a genome-scale metabolic model of Cricetulus griseus: 7 reactions and 10 genes.

reaction | equation | compartment | EC | gene rule | PMID
FAD diphosphatase | FAD + H2O -> AMP + FMN + 2 H+ | cytosol | 3.6.1.18, 3.6.1.9 | Enpp1 | -
Acid phosphatase (FMN) | FMN + H2O -> Phosphate + Riboflavin | cytosol | 3.1.3.102, 3.1.3.2 | Acp1 or Acp3 | -
Riboflavin kinase | ATP + Riboflavin -> ADP + FMN + H+ | cytosol | 2.7.1.26 | Rfk | -
FMN adenylyltransferase | ATP + FMN + H+ -> FAD + Diphosphate | cytosol | 2.7.7.2 | Flad1 | -
FAD diphosphatase | FAD + H2O -> AMP + FMN + 2 H+ | extracellular space | 3.6.1.18, 3.6.1.9 | Enpp1 | -
Ferroxidase | 4 Fe2+ + 4 H+ + O2 -> 4 Iron (Fe3+) + 2 H2O | cytosol | 1.16.3.1 | Cp or Heph or (Fth1 and (Ftl or LOC100764157)) | -
FAD reductase | FAD + H+ + NADH <-> FADH2 + NAD+ | cytosol | 1.5.1.37, 1.5.1.36, 1.5.1.45 | - | -

Subsystem: VITAMIN B2 METABOLISM